Lithium Chloride (part 2 of 2)
Homo sapiens, Comparative Toxicogenomics Database, MeSH D018021

- Lithium Chloride inhibits the reaction [O(2)-(2,4-dinitrophenyl) 1-((4-ethoxycarbonyl)piperazin-1-yl)diazen-1-ium-1,2-diolate results in decreased phosphorylation of GSK3B protein] (PMID 35985571)
- Lithium Chloride inhibits the reaction [Proanthocyanidins results in decreased phosphorylation of GSK3B protein] (PMID 37551626)
- Lithium Chloride inhibits the reaction [thymoquinone results in decreased phosphorylation of GSK3B protein] (PMID 32112862)
- Lithium Chloride promotes the reaction [quinocetone affects the phosphorylation of and results in decreased activity of GSK3B protein] (PMID 28343033)
- Lithium Chloride results in decreased activity of and results in increased phosphorylation of GSK3B protein (PMID 22493441)
- [Lithium Chloride results in decreased activity of GSK3B protein] which results in increased expression of HSPA1A protein alternative form (PMID 20090934)
- [Lithium Chloride results in decreased activity of GSK3B protein] which results in increased expression of STARD7 mRNA (PMID 19679347)
- [Lithium Chloride results in decreased activity of GSK3B protein] which results in increased expression of STARD7 protein (PMID 19679347)
- Lithium Chloride results in decreased expression of and results in increased phosphorylation of GSK3B protein (PMID 26990689)
- Lithium Chloride results in increased expression of and results in increased phosphorylation of and results in decreased activity of GSK3B protein (PMID 19196980)
- Lithium Chloride results in increased phosphorylation of and results in decreased activity of GSK3B protein (PMID 17868649, 19679347)
- PIK3CA protein affects the reaction [Lithium Chloride results in increased phosphorylation of and results in decreased activity of GSK3B protein] (PMID 19196980)
- Lithium Chloride promotes the reaction [Sesquiterpenes analog results in increased expression of HMOX1 protein] (PMID 30672058)
- [Lithium Chloride results in increased abundance of Lithium] which results in increased expression of HMOX1 mRNA (PMID 26074776)
- Lithium Chloride promotes the reaction [Tretinoin results in increased expression of ITGAM protein] (PMID 29743969)
- MALAT1 protein affects the reaction [Lithium Chloride results in increased expression of MMP7 protein] (PMID 24244343)
- MALAT1 protein affects the reaction [Lithium Chloride results in increased expression of MYC protein] (PMID 24244343)
- MALAT1 protein affects the reaction [Resveratrol inhibits the reaction [Lithium Chloride results in increased expression of MMP7 protein]] (PMID 24244343)
- MALAT1 protein affects the reaction [Resveratrol inhibits the reaction [Lithium Chloride results in increased expression of MYC protein]] (PMID 24244343)
- [Lithium Chloride results in increased abundance of Lithium] inhibits the reaction [Paraquat results in increased expression of MIR34A mRNA] (PMID 26074776)
- [Lithium Chloride results in increased abundance of Lithium] which results in decreased expression of MIR34A mRNA (PMID 26074776)
- Resveratrol inhibits the reaction [Lithium Chloride results in increased expression of MMP7 protein] (PMID 24244343)
- Arsenic Trioxide inhibits the reaction [Lithium Chloride results in increased expression of MYC protein] (PMID 28901456)
- Lithium Chloride inhibits the reaction [O(2)-(2,4-dinitrophenyl) 1-((4-ethoxycarbonyl)piperazin-1-yl)diazen-1-ium-1,2-diolate results in decreased expression of MYC protein] (PMID 35985571)
- Lithium Chloride inhibits the reaction [Proanthocyanidins results in decreased expression of MYC protein] (PMID 37551626)
- Lithium Chloride inhibits the reaction [Quercetin results in decreased expression of MYC protein] (PMID 34219513)
- Lithium Chloride inhibits the reaction [Proanthocyanidins results in decreased expression of NANOG protein] (PMID 37551626)
- SFRP2 protein affects the reaction [Lithium Chloride results in increased expression of NANOG mRNA] (PMID 20069066)
- [Lithium Chloride results in increased abundance of Lithium] which affects the localization of NFE2L2 protein (PMID 26074776)
- [Lithium Chloride results in increased abundance of Lithium] which results in increased expression of NFE2L2 mRNA (PMID 26074776)
- Niclosamide inhibits the reaction [Lithium Chloride results in increased expression of NKD1 mRNA] (PMID 24534281)
- XAV939 inhibits the reaction [Lithium Chloride results in increased expression of NKD1 mRNA] (PMID 24534281)
- [Lithium Chloride results in increased abundance of Lithium] which results in increased expression of NQO1 mRNA (PMID 26074776)
- Lithium Chloride inhibits the reaction [hydroquinone results in increased cleavage of PARP1 protein] (PMID 28886972)
- Lithium Chloride inhibits the reaction [quinocetone results in increased expression of PARP1 protein modified form] (PMID 28343033)
- PIK3CA protein affects the susceptibility to Lithium Chloride (PMID 19196980)
- PIK3CA protein mutant form results in increased susceptibility to Lithium Chloride (PMID 19196980)
- Lithium Chloride inhibits the reaction [Proanthocyanidins results in decreased expression of POU5F1 protein] (PMID 37551626)
- SFRP2 protein affects the reaction [Lithium Chloride results in increased expression of POU5F1 mRNA] (PMID 20069066)
- Lithium Chloride inhibits the reaction [baicalein results in decreased phosphorylation of RB1 protein] (PMID 22820424)
- Lithium Chloride results in increased expression of and results in decreased ubiquitination of RICTOR protein (PMID 25897075)
- benzyloxycarbonylleucyl-leucyl-leucine aldehyde inhibits the reaction [Lithium Chloride inhibits the reaction [Estrogens deficiency results in decreased degradation of RNF144B protein]] (PMID 29724995)
- benzyloxycarbonylleucyl-leucyl-leucine aldehyde inhibits the reaction [Lithium Chloride results in increased degradation of RNF144B protein] (PMID 29724995)
- Lithium Chloride inhibits the reaction [Estrogens deficiency results in decreased degradation of RNF144B protein] (PMID 29724995)
- SIX1 protein results in increased susceptibility to Lithium Chloride (PMID 19101580)
- Lithium Chloride inhibits the reaction [O(2)-(2,4-dinitrophenyl) 1-((4-ethoxycarbonyl)piperazin-1-yl)diazen-1-ium-1,2-diolate results in decreased expression of SNAI1 protein] (PMID 35985571)
- Lithium Chloride inhibits the reaction [O(2)-(2,4-dinitrophenyl) 1-((4-ethoxycarbonyl)piperazin-1-yl)diazen-1-ium-1,2-diolate results in decreased expression of SNAI2 protein] (PMID 35985571)
- Lithium Chloride results in increased phosphorylation of and results in increased activity of STAT3 protein (PMID 22493441)
- N-(2-(4-bromocinnamylamino)ethyl)-5-isoquinolinesulfonamide inhibits the reaction [Lithium Chloride results in increased phosphorylation of and results in increased activity of STAT3 protein] (PMID 22493441)
- [Lithium Chloride results in increased abundance of Lithium] which results in increased expression of UGCG mRNA (PMID 26074776)
- Lithium Chloride inhibits the reaction [O(2)-(2,4-dinitrophenyl) 1-((4-ethoxycarbonyl)piperazin-1-yl)diazen-1-ium-1,2-diolate results in decreased expression of VIM protein] (PMID 35985571)
- Lithium Chloride inhibits the reaction [thymoquinone results in decreased expression of VIM protein] (PMID 32112862)
- Lithium Chloride inhibits the reaction [quinocetone results in decreased expression of WNT1 protein] (PMID 28343033)
- Lithium Chloride inhibits the reaction [Quercetin results in decreased expression of WNT5A protein] (PMID 34219513)

Effects on cell and tissue processes:
- Lithium Chloride results in decreased adipose tissue development, in Stem Cells (PMID 18070747)
- [Lithium Chloride results in increased abundance of Lithium] inhibits the reaction [Paraquat results in increased apoptotic DNA fragmentation], in Neurons, Cell Line, Tumor (PMID 26074776)
- FZD4 protein promotes the reaction [Lithium Chloride inhibits the reaction [Quercetin results in increased apoptotic process]], in Hep G2 Cells (PMID 34219513)
- FZD4 protein promotes the reaction [Lithium Chloride inhibits the reaction [Quercetin results in increased apoptotic process]], in Hepatocytes, Cell Line, Tumor (PMID 34219513)
- Lithium Chloride inhibits the reaction [Quercetin results in increased apoptotic process], in Hep G2 Cells (PMID 34219513)
- Lithium Chloride inhibits the reaction [Quercetin results in increased apoptotic process], in Hepatocytes, Cell Line, Tumor (PMID 34219513)
- [Lithium Chloride results in increased abundance of Lithium] inhibits the reaction [[Paraquat results in increased apoptotic process] which results in increased expression of ANXA5 protein], in Neurons, Cell Line, Tumor (PMID 26074776)
- Lithium Chloride results in increased apoptotic process, in Chondrocytes, Cell Line, Transformed (PMID 15711924)
- MIR34A mRNA inhibits the reaction [[Lithium Chloride results in increased abundance of Lithium] inhibits the reaction [[Paraquat results in increased apoptotic process] which results in increased expression of ANXA5 protein]], in Neurons, Cell Line, Tumor (PMID 26074776)
- NFE2L2 protein affects the reaction [[Lithium Chloride results in increased abundance of Lithium] inhibits the reaction [[Paraquat results in increased apoptotic process] which results in increased expression of ANXA5 protein]], in Neurons, Cell Line, Tumor (PMID 26074776)
- FZD4 protein promotes the reaction [Lithium Chloride inhibits the reaction [Quercetin results in decreased cell chemotaxis]], in Hep G2 Cells (PMID 34219513)
- FZD4 protein promotes the reaction [Lithium Chloride inhibits the reaction [Quercetin results in decreased cell chemotaxis]], in Hepatocytes, Cell Line, Tumor (PMID 34219513)
- Lithium Chloride inhibits the reaction [Quercetin results in decreased cell chemotaxis], in Hep G2 Cells (PMID 34219513)
- Lithium Chloride inhibits the reaction [Quercetin results in decreased cell chemotaxis], in Hepatocytes, Cell Line, Tumor (PMID 34219513)
- Lithium Chloride inhibits the reaction [taraxasterol inhibits the reaction [TGFB1 protein results in increased cell chemotaxis]], in Thyroid Gland, Cell Line, Tumor (PMID 34219514)
- Lithium Chloride inhibits the reaction [Sirolimus results in decreased cell cycle], in Mammary Glands, Human, Cell Line, Tumor (PMID 15753396)
- Lithium Chloride results in decreased cell cycle, in Prostate, Cell Line, Tumor (PMID 17440966)
- Lithium Chloride inhibits the reaction [bisphenol A results in increased cell death], in Bone and Bones, Mesenchymal Stem Cells (PMID 26822619)
- Lithium Chloride results in increased cell death, in Mammary Glands, Human, Tumor Cells, Cultured (PMID 15753396)
- Lithium Chloride inhibits the reaction [taraxasterol inhibits the reaction [TGFB1 protein results in increased cell migration]], in Thyroid Gland, Cell Line, Tumor (PMID 34219514)
- Lithium Chloride inhibits the reaction [bisphenol A results in increased cell population proliferation], in Nasopharynx, Cell Line, Tumor (PMID 32360864)
- Lithium Chloride inhibits the reaction [Proanthocyanidins results in decreased cell population proliferation], in HCT116 Cells (PMID 37551626)
- Lithium Chloride inhibits the reaction [Proanthocyanidins results in decreased cell population proliferation], in HT29 Cells (PMID 37551626)
- Lithium Chloride results in decreased cell population proliferation, in Prostate, Cell Line, Tumor (PMID 17440966)
- Lithium Chloride results in increased cell population proliferation, in Endometrium, Epithelial Cells (PMID 19403565)
- Lithium Chloride affects cellular calcium ion homeostasis, in Neurons, Cell Line, Tumor (PMID 34748853)
- [Lithium Chloride affects cellular calcium ion homeostasis] which results in increased abundance of Calcium, in Neurons, Cell Line, Tumor (PMID 34748853)
- FZD4 protein promotes the reaction [Lithium Chloride inhibits the reaction [Quercetin results in decreased cellular metabolic process]], in Hep G2 Cells (PMID 34219513)
- FZD4 protein promotes the reaction [Lithium Chloride inhibits the reaction [Quercetin results in decreased cellular metabolic process]], in Hepatocytes, Cell Line, Tumor (PMID 34219513)
- Lithium Chloride inhibits the reaction [celastrol results in decreased cellular metabolic process], in HCT116 Cells (PMID 31715269)
- Lithium Chloride inhibits the reaction [celastrol results in decreased cellular metabolic process], in HT29 Cells (PMID 31715269)
- Lithium Chloride inhibits the reaction [[Proanthocyanidins results in increased susceptibility to Oxaliplatin] which results in decreased cellular metabolic process], in HT29 Cells (PMID 37551626)
- Lithium Chloride inhibits the reaction [[Proanthocyanidins results in increased susceptibility to Oxaliplatin] which results in decreased cellular metabolic process], in HCT116 Cells (PMID 37551626)
- Lithium Chloride inhibits the reaction [Quercetin results in decreased cellular metabolic process], in Hep G2 Cells (PMID 34219513)
- Lithium Chloride inhibits the reaction [Quercetin results in decreased cellular metabolic process], in Hepatocytes, Cell Line, Tumor (PMID 34219513)
- Lithium Chloride results in decreased cellular metabolic process, in Neurons, Cell Line, Tumor (PMID 34748853)
- [Lithium Chloride results in increased abundance of Lithium] inhibits the reaction [Aldosterone results in decreased cellular metabolic process], in Liver, Cell Line, Tumor (PMID 29957541)
- [Lithium Chloride results in increased abundance of Lithium] inhibits the reaction [Paraquat results in decreased cellular metabolic process], in Neurons, Cell Line, Tumor (PMID 26074776)
- MIR34A mRNA inhibits the reaction [[Lithium Chloride results in increased abundance of Lithium] inhibits the reaction [Paraquat results in decreased cellular metabolic process]], in Neurons, Cell Line, Tumor (PMID 26074776)
- NFE2L2 protein affects the reaction [[Lithium Chloride results in increased abundance of Lithium] inhibits the reaction [Paraquat results in decreased cellular metabolic process]], in Neurons, Cell Line, Tumor (PMID 26074776)
- Lithium Chloride affects homeostasis of number of cells, in Neurons, Cell Line (PMID 23527032)
- Lithium Chloride inhibits the reaction [quinocetone results in increased intrinsic apoptotic signaling pathway in response to oxidative stress], in Hep G2 Cells (PMID 28343033)
- Lithium Chloride inhibits the reaction [hydroquinone results in increased negative regulation of cell population proliferation], in Bone Marrow, Leukocytes, Mononuclear, Cells, Cultured (PMID 28886972)
- Lithium Chloride results in increased negative regulation of cell population proliferation, in Endometrium, Cell Line, Tumor (PMID 29724995)
- Lithium Chloride inhibits the reaction [thymoquinone results in increased negative regulation of epithelial to mesenchymal transition], in Urothelium, Cell Line, Tumor (PMID 32112862)
- [Lithium Chloride results in increased abundance of Lithium] inhibits the reaction [Paraquat results in decreased neuron projection development], in Neurons, Cell Line, Tumor (PMID 26074776)
- [Lithium Chloride results in increased abundance of Lithium] which results in increased neuron projection development, in Neurons, Cell Line, Tumor (PMID 26074776)
- MIR34A mRNA inhibits the reaction [[Lithium Chloride results in increased abundance of Lithium] inhibits the reaction [Paraquat results in decreased neuron projection development]], in Neurons, Cell Line, Tumor (PMID 26074776)
- NFE2L2 protein affects the reaction [[Lithium Chloride results in increased abundance of Lithium] inhibits the reaction [Paraquat results in decreased neuron projection development]], in Neurons, Cell Line, Tumor (PMID 26074776)
- Lithium Chloride promotes the reaction [Tretinoin results in increased neutrophil differentiation], in HL-60 Cells (PMID 29743969)
- Lithium Chloride inhibits the reaction [hydroquinone results in increased positive regulation of apoptotic process], in Bone Marrow, Leukocytes, Mononuclear, Cells, Cultured (PMID 28886972)
- Lithium Chloride results in increased positive regulation of canonical Wnt signaling pathway, in Hep G2 Cells (PMID 28343033)
- Lithium Chloride inhibits the reaction [quinocetone results in decreased positive regulation of mitochondrial membrane potential], in Hep G2 Cells (PMID 28343033)
- Lithium Chloride affects reactive oxygen species metabolic process, in Neurons, Cell Line, Tumor (PMID 34748853)
- [Lithium Chloride affects reactive oxygen species metabolic process] which results in increased abundance of Reactive Oxygen Species, in Neurons, Cell Line, Tumor (PMID 34748853)
- [Lithium Chloride results in increased abundance of Lithium] inhibits the reaction [[Paraquat affects reactive oxygen species metabolic process] which results in increased abundance of Reactive Oxygen Species], in Neurons, Cell Line, Tumor (PMID 26074776)
- MIR34A mRNA inhibits the reaction [[Lithium Chloride results in increased abundance of Lithium] inhibits the reaction [[Paraquat affects reactive oxygen species metabolic process] which results in increased abundance of Reactive Oxygen Species]], in Neurons, Cell Line, Tumor (PMID 26074776)
- NFE2L2 protein affects the reaction [[Lithium Chloride results in increased abundance of Lithium] inhibits the reaction [[Paraquat affects reactive oxygen species metabolic process] which results in increased abundance of Reactive Oxygen Species]], in Neurons, Cell Line, Tumor (PMID 26074776)
- Lithium Chloride affects regulation of cell size, in Pharynx, Cell Line, Tumor (PMID 20522412)
- Lithium Chloride affects regulation of neurogenesis, in Neurons, Cell Line (PMID 23527032)
- Lithium Chloride inhibits the reaction [bisphenol A results in increased wound healing, spreading of cells], in Nasopharynx, Cell Line, Tumor (PMID 32360864)
- Lithium Chloride inhibits the reaction [O(2)-(2,4-dinitrophenyl) 1-((4-ethoxycarbonyl)piperazin-1-yl)diazen-1-ium-1,2-diolate results in decreased wound healing, spreading of cells], in Hep G2 Cells (PMID 35985571)
- Lithium Chloride inhibits the reaction [O(2)-(2,4-dinitrophenyl) 1-((4-ethoxycarbonyl)piperazin-1-yl)diazen-1-ium-1,2-diolate results in decreased wound healing, spreading of cells], in Liver, Cell Line, Tumor (PMID 35985571)
